Possible Drosophila melanogaster genes, matched automatically to the figure's text: PGRP-LE, PGRP-LC, fl, InR, pirk, imd

Caption: Figure 1. Model for bacteria detection by the Drosophila midgut. Ingested bacteria pass through the foregut (pharynx and esophagus) and reach the midgut that is made of four domains from anterior to posterior, the proventriculus, the ventriculus, the Copper cells region and posterior midgut. Bacteria are concentrated in the anterior domains but are able to release PGN fragments that can reach more posterior regions. It is unclear whether cell wall PGN or PGN released by bacteria are detected by the same mechanisms in the gut. One could imagine that one is detected by PGRP-LC while the other is a PGRP-LE ligand. The immune response in the proventriculus is fully PGRP-LC dependent and antagonized by PGRP-LE. It mainly consists of the production of antimicrobial peptides and is thought to regulate bacterial entry into the gut lumen. In the ventriculus, both PGRP-LE and –LC are required for IMD pathway activation. The more posterior domains that are devoid of bacteria are PGRP-LE dependent as far as IMD pathway activation is concerned. Activation of the NFkB pathway in these domains mainly leads to the production of IMD pathway negative regulators that by dampening the signaling protect the host from excessive immune response and prevent spreading of the immune response to remote tissues such as the fat body. This is a simplified model as AMP and INR are produced in all domains but at different levels. Some unanswered questions remain: (1) How does PGN reach or activate intracellular PGRP-LE? (2) How does PGRP-LE antagonize IMD pathway? (3) Why are both PGRP-LC and –LE required to activate IMD signaling in the ventriculus? (4) Why are AMPs mainly produced in anterior domains and INR in posterior domains? Does PGRP-LC and PGRP-LE activation lead to same transcriptional output?
Paper: Mechanisms and consequence of bacteria detection by the Drosophila gut epithelium. Julien Royet, et al. Gut Microbes. 2013 May 1;4(3):259-263. PMC3669173, F1
Pathway figure: Mechanisms and consequence of bacteria detection by the Drosophila gut epithelium
